MNXR177106: RXN-8187.c

Reaction: Phoenicoxanthin + a reduced two electron carrier + O2 = all-trans-(3S,3'S)-astaxanthin + Acceptor + H2O
Not balanced or not checked.
EC numbers: 1.14.99.-

The same reaction in each source database:
- ModelSEED rxn24672 (RXN-8187.c): O2 + Adonirubin + Donor-H2 = H2O + Acceptor + 3,3'-dihydroxy-4,4'-diketo-beta,beta-carotene
- ModelSEED rxn28394 (RXN-8187.d): O2 + Adonirubin + Donor-H2 = H2O + Acceptor + 3,3'-dihydroxy-4,4'-diketo-beta,beta-carotene
